6-formylindolo(3,2-b)carbazole
Sterna hirundo, Comparative Toxicogenomics Database, MeSH C111855

6-formylindolo(3,2-b)carbazole results in increased expression of mRNA:
- AHR (PMID 25093689)
